Relations of Homo sapiens IL34 in Comparative Toxicogenomics Database, through Pathway Commons
This database curates links between chemicals and genes. Its gene-to-gene pairs are inferred by rule, often only because both genes are linked to the same chemical, so the cited papers may not show a direct effect.

IL34 has its expression controlled by TP53 [PMID 19946333].
IL34 is affected by 17beta-estradiol [PMID 36828454]; 2,2',5,5'-tetrachlorobiphenyl [PMID 36804509]; 3,3',4,4',5-pentachlorobiphenyl [PMID 32119087, 35618242]; Lactic Acid [PMID 30851411]; N(alpha)-methyl-L-tryptophan [PMID 31054353]; Resveratrol [PMID 23557933]; benzo[a]pyrene [PMID 23735875, 27901495, 32234424]; calcitriol [PMID 26485663]; copper(II) sulfate [PMID 19549813]; fonofos [PMID 22847954]; lead(0) [PMID 28903495]; nickel atom [PMID 24768652, 25583101]; parathion [PMID 22847954]; terbufos [PMID 22847954]; urethane [PMID 28818685]; valproic acid [PMID 29154799].